Regulon: PipR regulon
Organism: Lactococcus lactis subsp. lactis Il1403
Source: RegPrecise 3
Regulator type: Transcription factor
Size: 2 genes in 2 operons
Method: comparative genomics reconstruction; positions are relative to the first gene's start codon
Biological process: Phage infection protein
Regulator family: TetR
Regulator locus tag: L103086
Regulog: PipR - Streptococcaceae

Regulated operons:
Operon pipR
  Site: TATGGACAATACGTCCAAA at -148 (score 5.2)
  pipR (L103086): Transcriptional regulator, TetR family
Operon pip
  Sites: ATTTAAAAATCTGTCCAAA at -113 (score 4.4); TTTGGACGTATTGTCCATA at -34 (score 5.2)
  pip (L103741): Phage infection protein
